Pathway figure: Metabolic pathway for two-carbon metabolism
Paper: Ethylmalonyl Coenzyme A Mutase Operates as a Metabolic Control Point in Methylobacterium extorquens AM1. Nathan M. Good, et al. J Bacteriol. 2015 Feb;197(4):727-735. PMC4334189, F1
Automatic matches of the figure's words to Homo sapiens gene names (unchecked): ELF4, SCT, ACSS2, TFPI

Caption: Metabolic pathway for two-carbon metabolism. Three known fates of beta-methylmalyl-CoA are shown. Genes encoding pathway enzymes are shown in gray. mauFBEDACJGLMN, methylamine dehydrogenases; aldB, aldehyde dehydrogenase; alo, aldehyde oxidase; acsA, acetyl-CoA synthase; phaA, β-ketothiolase; phaB, acetoacetyl-CoA reductase; croR, crotonase; ccr, crotonyl-CoA reductase/carboxylase; epi, ethylmalonyl-CoA/methylmalonyl-CoA epimerase; ecm, ethylmalonyl-CoA mutase; msd, methylsuccinyl-CoA dehydrogenase; mcd, mesaconyl-CoA hydratase; mclA1 and mclA2, β-methylmalyl-CoA lyases; mcl2, malyl-CoA thioesterase; pccAB, propionyl-CoA carboxylase; mcm, methylmalonyl-CoA mutase; sct, succinyl-CoA transferase; sga, serine-glyoxylate aminotransferase; gcv, glycine cleavage system; glyA, serine hydroxymethyltransferase. The asterisk indicates that genes for the conversion of serine to 2-phosphoglycerate are not shown. Genes in parentheses denote a predicted function not confirmed by the mutant phenotype. amcy, amicyanin; me-H4F, methylene tetrahydrofolate; PHB, poly-β-hydroxybutyrate cycle; FAD, flavin adenine dinucleotide; FADH, reduced flavin adenine dinucleotide.
